ARC19 (SGD:S000001496)
GO-CAM causal activity model. Organism: Saccharomyces cerevisiae S288C.

Annotated activities:
- ARC19 acts in actin cortical patch organization [mutant phenotype: PMID 10377407]
- ARC19 has protein complex scaffold activity; input Arp2/3 protein complex [mutant phenotype: PMID 10377407]
Other statements:
- ARC19 (part of Arp2/3 protein complex) [direct assay: PMID 10377407]
- ARC19 (part of Arp2/3 protein complex) [direct assay: PMID 9210376]